D-Mannuronate (cpd01384) in ModelSEED biochemistry

formula C6H9O7, charge -1, mass 193.0; SMILES O=C([O-])[C@H]1OC(O)[C@@H](O)[C@@H](O)[C@@H]1O; InChIKey AEMOLEFTQBMNLQ-VANFPWTGSA-M

Synonyms: D-Mannopyranuronate; D-Mannuronic acid; D-mannopyranuronate; D-mannopyranuronic acid; D-mannuronic acid; alpha-D-mannuronate

KEGG C02024; MetaCyc CPD-14490, CPD-364, D-Mannopyranuronate

Formed in:
- NAD + D-Mannonate <=> NADH + H+ + D-Mannuronate (rxn01776, EC 1.1.1.131)
- NADP + D-Mannonate <=> NADPH + H+ + D-Mannuronate (rxn01777, EC 1.1.1.131)
- H2O + Polymannuronates <=> D-Mannuronate (rxn17906, EC 3.2.1.121)
- D-Mannonate + NAD-P-OR-NOP <=> H+ + D-Mannuronate + NADH-P-OR-NOP (rxn20182, EC 1.1.1.131)
- H2O + Polymannuronates <=> 2 D-Mannuronate (rxn41336, EC 3.2.1.121)